Glutathione metabolism in Plasmodium cynomolgi strain B
Subsystem of iAM_Pc455, a genome-scale metabolic model of Plasmodium cynomolgi strain B. It holds 2 reactions and 5 genes.
The model file names no subsystems; reactions are grouped by the subsystem or pathway that their identifiers have in BiGG, VMH, KEGG or MetaCyc, so a group may be only a fragment of its pathway.

- 2 Reduced glutathione + Hydrogen peroxide ⇌ Oxidized glutathione + 2 H2O in the cytosol. Glutathione peridoxase (EC 1.11.1.9), encoded by PCYB_132070 or (PCYB_012480 or PCYB_127620) or (PCYB_011630 or PCYB_084470).
- 2 Reduced glutathione + Hydrogen peroxide ⇌ Oxidized glutathione + 2 H2O in the mitochondria. Glutathione peroxidase  mitochondria (EC 1.11.1.9), encoded by PCYB_012480 or PCYB_127620.

Genes: PCYB_132070, PCYB_012480, PCYB_127620, PCYB_011630, PCYB_084470